N(G)-nitroarginine-4-nitroanilide
Rattus norvegicus, Comparative Toxicogenomics Database, MeSH C080840

Interactions in context:
- N(G)-nitroarginine-4-nitroanilide analog inhibits the reaction [sodium arsenite results in increased expression of CCL2 mRNA] (PMID 15689417)
- N(G)-nitroarginine-4-nitroanilide analog inhibits the reaction [sodium arsenite results in increased expression of HMOX1 mRNA] (PMID 15689417)
- N(G)-nitroarginine-4-nitroanilide analog inhibits the reaction [sodium arsenite results in increased expression of IL6 mRNA] (PMID 15689417)

Effects on cell and tissue processes:
- N(G)-nitroarginine-4-nitroanilide promotes the reaction [Vasopressins results in increased vasoconstriction], in Renal Artery (PMID 10731046)
